Pathway figure: Induction of PGC1-Alpha-mediated mitochondrial biogenesis by resveratrol, bezafibrate and AICAR
Paper: Turn up the power –pharmacological activation of mitochondrial biogenesis in mouse models. J C Komen, et al. Br J Pharmacol. 2014 Apr;171(8):1818-1836. PMC3976607, Figure 1

Caption: Overview of the induction of PGC1-α-mediated mitochondrial biogenesis by resveratrol, bezafibrate and AICAR. During caloric excess PGC-1α, the master regulator of mitochondrial biogenesis is in an inactive acetylated (ac) state. In times of caloric restriction, or after exercise, energy becomes scarce resulting in increases in the AMP/ATP ratio and NAD+/NADH ratio. The former has a direct impact on the activation of AMPK as binding of AMP (or ADP) facilitates phosphorylation (p) of AMPK by upstream kinases. Activated AMPK phosphorylates PGC-1α directly, which may either activate this coactivator or prime PGC-1α for activation via deacetylation by SIRT1. SIRT1 requires increased NAD+ levels for its activity as this nucleotide is a cosubstrate of the enzyme. Once in its deacetylated activated form PGC-1α is able to coactivate transcription of nuclear mitochondrial genes via transcription factors including NRF1/2, oestrogen-related receptor (ERR)α,β,γ (ERRs) and PPARα,β,γ. Consequently, this activates the mtDNA transcription, translation and replication machinery (represented by mtDNA); production of OXPHOS subunits; tricarboxylic acid (TCA) cycle enzymes and FAO enzymes. This ultimately leads to mitochondrial proliferation and increased mitochondrial mass. Resveratrol is an activator of SIRT1. The exact mechanism of activation is still unresolved but ultimately results in activation of the PGC-1α pathway via increased deacetylation of the coactivator. AICAR is phosphorylated into its ZMP analogue, an AMP mimetic, and can directly activate AMPK by promoting the phosphorylation of AMPK by upstream kinases. Activation of AMPK causes phosphorylation of PGC-1α, and SIRT1 activation via AMPK-induced increases in the NAD+/NADH ratio. Bezafibrate is a PPAR pan-agonist and therefore able to activate PPAR-regulated gene expression, which includes the expression of PGC-1α via the PPAR-responsive element in its promoter region. The increase in PGC-1α levels is believed to be sufficient for activation of the mitochondrial biogenesis pathway. For more details see the text or reviews (Fernandez-Marcos and Auwerx, ; Scarpulla et al., ; Wenz, ).
